Dyneins, axonemal inner arm I1/f complex subunits
Organism: Homo sapiens
Source: HGNC, mainclass

Members (17):
- DNAH1, DNAH10, DNAH12, DNAH14, DNAH2, DNAH3, DNAH6, DNAH7, DNAI3, DNAI4, DNAI7, DYNLL1, DYNLL2, DYNLRB1, DYNLRB2, DYNLT2B, DYNLT3